MNXR169548: thiosulfate reductase (quinone)

Reaction: thiosulfate + a quinol = hydrogen sulfide + 2 H(+) + sulfite + a quinone
Mass and charge balanced.
EC numbers: 1.8.5.5 (thiosulfate reductase (quinone))

The same reaction in each source database:
- Rhea 50736: a quinone + hydrogen sulfide + sulfite + 2 H(+) = thiosulfate + a quinol
